Reaction: Acetyl-CoA + Alkane-alpha,omega-diamine <-> Coenzyme A + N-Acetyldiamine (SABIO-RK)